# small G protein signaling modulator 3
KEGG ortholog K20176
Symbol: SGSM3, MAP

## Functional classification
  KEGG Orthology (KO) > Brite Hierarchies > Protein families: genetic information processing > Membrane trafficking
  Membrane trafficking > Endosome - Lysosome transport > Rab GTPases and associated proteins > Rab associated proteins

## Genes in model organisms
  Homo sapiens (human): SGSM3
  Mus musculus (house mouse): Sgsm3
  Drosophila melanogaster (fruit fly): CG12241
  Caenorhabditis elegans (nematode): tbc-18
  Rattus norvegicus (rat): Sgsm3
  Danio rerio (zebrafish): sgsm3
  Schizosaccharomyces pombe (fission yeast): SPOM_SPAC4G8.04

## Cross-references
  GO: 0005096

## References
  Lee IK et al. MAP, a protein interacting with a tumor suppressor, merlin, through the run domain. Biochem Biophys Res Commun 325:774-83 (2004) doi:10.1016/j.bbrc.2004.10.095
  Liu J et al. Nerve growth factor-mediated neurite outgrowth via regulation of Rab5. Mol Biol Cell 18:1375-84 (2007) doi:10.1091/mbc.E06-08-0725
